Reaction: 1-hydroxy-1,2-dihydrolycopene:acceptor oxidoreductase
KEGG reaction R07520

Equation:
1-Hydroxy-1,2-dihydrolycopene + Acceptor <=> 3,4-Dehydrorhodopin + Reduced acceptor

Compounds:
Acceptor (C00028)
Reduced acceptor (C00030)
3,4-Dehydrorhodopin (C15874, C40H56O)
1-Hydroxy-1,2-dihydrolycopene (C19795, C40H58O)

Substrate-product pairs:
3,4-Dehydrorhodopin / 1-Hydroxy-1,2-dihydrolycopene (RC02080)

Pathways:
Carotenoid biosynthesis (map00906)
Metabolic pathways (map01100)
Biosynthesis of secondary metabolites (map01110)

Enzymes:
1-hydroxycarotenoid 3,4-desaturase (EC 1.3.99.27)

Orthologs:
1-hydroxycarotenoid 3,4-desaturase (crtD, K09845)

Cross-references:
RHEA: 30922
